Pathway: riboflavin biosynthesis
Organism: Chloroherpeton thalassium (strain ATCC 35110 / GB-78)

Class: Cofactor biosynthesis

Sub-pathway: 2-hydroxy-3-oxobutyl phosphate from D-ribulose 5-phosphate
Step 1 of 1: 3,4-dihydroxy-2-butanone 4-phosphate synthase, gene ribB (Ctha_0748), UniProt B3QWA4, EC 4.1.99.12
  D-ribulose 5-phosphate = (2S)-2-hydroxy-3-oxobutyl phosphate + formate + H(+) [RHEA:18457]
  Cofactors: Mg(2+), Mn(2+)
  Function: Catalyzes the conversion of D-ribulose 5-phosphate to formate and 3,4-dihydroxy-2-butanone 4-phosphate.
  Evidence for the pathway: by sequence model

Sub-pathway: riboflavin from 2-hydroxy-3-oxobutyl phosphate and 5-amino-6-(D-ribitylamino)uracil
Step 1 of 2: 6,7-dimethyl-8-ribityllumazine synthase, gene ribH (Ctha_0807), UniProt B3QWR1, EC 2.5.1.78
  (2S)-2-hydroxy-3-oxobutyl phosphate + 5-amino-6-(D-ribitylamino)uracil = 6,7-dimethyl-8-(1-D-ribityl)lumazine + phosphate + 2 H2O + H(+) [RHEA:26152]
  Function: Catalyzes the formation of 6,7-dimethyl-8-ribityllumazine by condensation of 5-amino-6-(D-ribitylamino)uracil with 3,4-dihydroxy-2-butanone 4-phosphate. This is the penultimate step in the biosynthesis of riboflavin.
  Evidence for the pathway: by sequence model
